ARMC2 (Homo sapiens): relations recorded in Comparative Toxicogenomics Database
Pathway Commons computed the links between genes from records about chemicals. Many just mean that two genes share a chemical or a treatment in the cited papers.

ARMC2 is affected by CGP 52608 [PMID 28238834]; N(alpha)-methyl-L-tryptophan [PMID 31054353]; acrylamide [PMID 28959563, 32763439]; aflatoxin B1 [PMID 27153756]; all-trans-retinoic acid [PMID 33167477]; aristolochic acid A [PMID 33212167]; benzo[a]pyrene [PMID 20106945, 27901495, 30157460]; sodium arsenite [PMID 28589171]; sunitinib [PMID 31533062].
ARMC2 is in a complex with RORA.